DBP5, ATP-dependent RNA helicase DBP5 (Saccharomyces cerevisiae S288c)
============================================================

Lipid-related gene in the LIPID MAPS Proteome Database (LMP007201). Gene ID 854211. UniProt P20449.

Synonyms: RAT8
EC Number: 3.6.4.13
Catalytic Activity: ATP + H(2)O = ADP + phosphate.
Function: ATP-dependent RNA helicase associated with the nuclear pore complex and essential for mRNA export from the nucleus. May participate in a terminal step of mRNA export through the removal of proteins that accompany mRNA through the nucleopore complex. Contributes to the blocking of bulk poly(A)+ mRNA export in ethanol-stressed cells. May also be involved in early transcription. {ECO:0000269 PubMed:10428971, ECO:0000269 PubMed:10523319, ECO:0000269 PubMed:10610322, ECO:0000269 PubMed:11350039, ECO:0000269 PubMed:12192043, ECO:0000269 PubMed:12686617, ECO:0000269 PubMed:15280434, ECO:0000269 PubMed:15574330, ECO:0000269 PubMed:15619606, ECO:0000269 PubMed:9564047, ECO:0000269 PubMed:9564048}.
Similarity: Belongs to the DEAD box helicase family. DDX19/DBP5 subfamily
Similarity: Belongs to the DEAD box helicase family. DDX19/DBP5 subfamily. {ECO:0000305}.
Similarity: Contains 1 helicase ATP-binding domain
Similarity: Contains 1 helicase ATP-binding domain. {ECO:0000255 PROSITE-ProRule:PRU00541}.
Similarity: Contains 1 helicase C-terminal domain
Similarity: Contains 1 helicase C-terminal domain. {ECO:0000255 PROSITE-ProRule:PRU00542}.
Subcellular Location: Cytoplasm. Nucleus, nuclear pore complex. Nucleus membrane; Peripheral membrane protein; Cytoplasmic side. Note=Nuclear pore complex cytoplasmic fibrils. Accumulates in the nucleus rapidly and reversibly in response to ethanol stress.
Subunit: Associates with the nuclear pore complex. Interacts with NUP159, GLE1, GFD1 and ZDS1. The interaction with NUP159 is necessary for the association to the nuclear pore complex. Interacts also with the TFIIH complex subunits TFB1, TFB2 and RAD3. {ECO:0000269 PubMed:10428971, ECO:0000269 PubMed:10523319, ECO:0000269 PubMed:10610322, ECO:0000269 PubMed:12686617, ECO:0000269 PubMed:15574330, ECO:0000269 PubMed:15619606}.
GO function: ATP binding (IEA); ATP-dependent helicase activity (IEA); RNA binding (IEA); RNA helicase activity (IDA); RNA-dependent ATPase activity (IDA)
GO process: ATP catabolic process (IDA); mRNA export from nucleus (IMP); protein transport (IEA); translational termination (IGI)
GO component: cellular bud tip (IDA); cytoplasm (IDA); nuclear pore (IPI); nuclear pore cytoplasmic filaments (IDA); nucleus (IDA); polysome (IDA)
Domains: DEAD/DEAH_box_helicase_dom; Helicase, C-terminal; Helicase superfamily 1/2, ATP-binding domain; P-loop containing nucleoside triphosphate hydrolase; RNA-helicase_DEAD-box_CS; RNA_helicase_DEAD_Q_motif